Organism: Homo sapiens

Steps (the source gives no order; links and order are inferred where one step's product is used by another), forming a cycle whose starting point here is arbitrary:

Step 1: Complex assembly
Reaction: HDAC5/MEF2 => HDAC5 + MEF2
Compartment: nucleus
Enzyme or catalyst: CaMKI/CaM/Ca ++
Where:
  HDAC5/MEF2 = complex of HDAC5, MEF2
  MEF2 = any of MEF2 polypeptide C (MEF2C), MEF2 polypeptide B (BORCS8-MEF2B), MEF2 polypeptide D (MEF2D), MEF2 polypeptide A (MEF2A)
  CaMKI/CaM/Ca ++ = complex of calcium, CaMKI, CaM
  CaMKI = any of Calcium/calmodulin-dependent protein kinase IG, Calcium/calmodulin-dependent protein kinase I
  CaM = any of Similar to CaM1, Similar to CaM2, CaM1, CaM2 (CAMK2B), CaM3, Similar to CaM3
Next: step 2, step 5, step 4

Step 2: Transport
Reaction: HDAC5 [nucleus] => HDAC5 [cytoplasm]
Next: step 3, step 7

Step 3: Transport
Reaction: HDAC5 [cytoplasm] => HDAC5 [nucleus]
Next: step 2, step 4

Step 4: Complex assembly
Reaction: HDAC5 + MEF2 => HDAC5/MEF2
Compartment: nucleus
Next: step 1

Step 5: Complex assembly
Reaction: MYOD (MYOD1) + MEF2 => MEF2/MYOD
Compartment: nucleus
Negative regulators: CABIN1
Where:
  MEF2/MYOD = complex of MYOD (MYOD1), MEF2
Next: step 6, step 11

Step 6
Reaction: MEF2/MYOD => MEF2/MYOD {active}
Compartment: nucleus
Enzyme or catalyst: p38 (MAPK14) {active}
Where:
  MEF2/MYOD {active} = complex of MYOD (MYOD1), MEF2

Step 7: Complex assembly
Reaction: HDAC5 [cytoplasm] + 14-3-3 (YWHAH) => 14-3-3/HDAC5
Where:
  14-3-3/HDAC5 = complex of HDAC5, 14-3-3 (YWHAH)

Step 8
Reaction: PIP2 => PIP3
Enzyme or catalyst: PI3K {active}
Where:
  PI3K {active} = complex of PI3K regulatory subunit polypeptide 1 (PIK3R1), phosphatidylinositol-4,5-bisphosphate 3-kinase (PIK3CA)
Next: step 9

Step 9
Reaction: PDK-1 (PDPK1) => PDK-1 (PDPK1) {active}
Enzyme or catalyst: PIP3
Next: step 10

Step 10
Reaction: AKT (AKT1) => AKT (AKT1) {active}
Enzyme or catalyst: PDK-1 (PDPK1) {active}
Next: step 11

Step 11
Reaction: MEF2/MYOD => MEF2/MYOD {active}
Compartment: nucleus
Enzyme or catalyst: AKT (AKT1) {active}

Step 12: Transport
Reaction: calcium => calcium [cytoplasm]
Enzyme or catalyst: AVP
Next: step 13

Step 13: Complex assembly
Reaction: CaM + calcium [cytoplasm] => CaM/Ca ++ {active}
Where:
  CaM/Ca ++ {active} = complex of CaM, calcium
Next: step 14

Step 14
Reaction: CABIN1 => CABIN1 {inactive}
Enzyme or catalyst: CaM/Ca ++ {active}

Step 15: Gene expression
Activated by: ERK5 (MAPK7) {active} | NFATc {active} [nucleus] | p300/CBP {form 1} [nucleus] | PCAF (KAT2B) [nucleus] | GRIP1 [nucleus]
Where:
  NFATc {active} = any of NFATC1
  p300/CBP {form 1} = complex of histone acetyltransferase (CREBBP), p300 (EP300)

Genes (21): AKT1, AVP, BORCS8-MEF2B, CABIN1, CAMK2B, CREBBP, EP300, GRIP1, HDAC5, KAT2B, MAPK14, MAPK7, MEF2A, MEF2C, MEF2D, MYOD1, NFATC1, PDPK1, PIK3CA, PIK3R1, YWHAH

These steps make up the pathway: control of skeletal myogenesis by hdac and calcium/calmodulin-dependent kinase (camk)
BioCarta (as imported by the Pathway Interaction Database) hdacpathway